# melicitose degradation locus of Bifidobacterium breve (PUL0233)

Experimentally studied polysaccharide utilization locus (dbCAN-PUL).
Substrate: melicitose
Direction: degradation
Organism: Bifidobacterium breve
Genome: CP000303.1, 2325349-2332210
Loci: bbr_1856-bbr_1860
Evidence: microarray, electrophoretic mobility shift assay
PMID: 24705323
CAZyme families: GH13_30,GH36
Paper: Transcription of two adjacent carbohydrate utilization gene clusters in Bifidobacterium breve UCC2003 is controlled by LacI- and repressor open reading frame kinase (ROK)-type regulators. 24705323, Appl Environ Microbiol. 2014 Jun;80(12):3604-14. doi: 10.1128/AEM.00130-14.

Members of the genus Bifidobacterium are commonly found in the gastrointestinal tracts of mammals, including humans, where their growth is presumed to be dependent on various diet- and/or host-derived carbohydrates. To understand transcriptional control of bifidobacterial carbohydrate metabolism, we investigated two genetic carbohydrate utilization clusters dedicated to the metabolism of raffinose-type sugars and melezitose. Transcriptomic and gene inactivation approaches revealed that the raffinose utilization system is positively regulated by an activator protein, designated RafR. The gene cluster associated with melezitose metabolism was shown to be subject to direct negative control by a LacI-type transcriptional regulator, designated MelR1, in addition to apparent indirect negative control by means of a second LacI-type regulator, MelR2. In silico analysis, DNA-protein interaction, and primer extension studies revealed the MelR1 and MelR2 operator sequences, each of which is positioned just upstream of or overlapping the correspondingly regulated promoter sequences. Similar analyses identified the RafR binding operator sequence located upstream of the rafB promoter. This study indicates that transcriptional control of gene clusters involved in carbohydrate metabolism in bifidobacteria is subject to conserved regulatory systems, representing either positive or negative control.

Genes in order:

Bbr_1856, 1-1863 (-): CAZyme, GH36
Bbr_1857, 1895-3565 (-): CAZyme, GH13_30
Bbr_1858, 3666-4490 (-): transporter, TC 3.A.1.1.24
Bbr_1859, 4493-5533 (-): transporter, TC 3.A.1.1.37
Bbr_1860, 5537-6862 (-): signal transduction protein, SBP_bac_1